Mlxipl (MGI:MGI:1927999)
GO-CAM causal activity model. Organism: Mus musculus.

Annotated activities:
- Mlxipl acts causally upstream of or within negative regulation of transcription by RNA polymerase II [PMID 11230181]
Other statements:
- H9U1Q1 (located in nucleus) [PMID 22466288]
- Mlxipl (located in cytoplasm) [PMID 22466288]
- Mlxipl (part of transcription regulator complex) [PMID 11230181]